PRLHR (Homo sapiens): relations recorded in Comparative Toxicogenomics Database
This database curates links between chemicals and genes. Its gene-to-gene pairs are inferred by rule, often only because both genes are linked to the same chemical, so the cited papers may not show a direct effect.

PRLHR is affected by CGP 52608 [PMID 28238834]; Resveratrol [PMID 23557933]; arsenite(3-) [PMID 23974009]; benzo[a]pyrene [PMID 27901495]; valproic acid [PMID 29154799].
PRLHR is in a complex with RORA.